Succinyl-CoA ligase [ADP/GDP-forming] subunit alpha, mitochondrial (gene SUCLG1, UniProt P53597, HMDBP00889, locus 2p11.2); also called SCS-alpha, Succinyl-CoA synthetase subunit alpha

Organism: Homo sapiens
EC: 6.2.1.4, 6.2.1.5, 6.2.1.-, 6.2.1.9
Location: Mitochondrion
General function: Involved in catalytic activity
Specific function: Catalyzes the ATP- or GTP-dependent ligation of succinate and CoA to form succinyl-CoA. The nature of the beta subunit determines the nucleotide specificity (By similarity).
Domains: CoA_binding (PF02629), Ligase_CoA (PF00549)

Reactions
reaction R00432 (experimental data)
reaction R00727 (experimental data)

Pathways
2-ketoglutarate dehydrogenase complex deficiency (SMP00549); Citrate cycle (TCA cycle) (map00020); Citric Acid Cycle (SMP00057); Congenital lactic acidosis (SMP00546); Fumarase deficiency (SMP00547); Glutaminolysis and Cancer (SMP02298); Mitochondrial complex II deficiency (SMP00548); Propanoate metabolism (map00640); Pyruvate dehydrogenase deficiency (E2) (SMP00551); Pyruvate dehydrogenase deficiency (E3) (SMP00550); The oncogenic action of 2-hydroxyglutarate (SMP02291); The oncogenic action of D-2-hydroxyglutarate in  Hydroxygluaricaciduria (SMP02359); The Oncogenic Action of Fumarate (SMP02295); The oncogenic action of L-2-hydroxyglutarate in  Hydroxygluaricaciduria (SMP02358); The Oncogenic Action of Succinate (SMP02292); tricarboxylic acid cycle; Warburg Effect (SMP00654)

Associated metabolites
Guanosine triphosphate; Inosine triphosphate; Succinic acid (PMID 17668387); Succinyl-CoA; Guanosine diphosphate; Coenzyme A; Phosphate; Itaconic acid; IDP; Itaconyl-CoA; Adenosine triphosphate; ADP

Gene Ontology
Biological process: small molecule metabolic process; tricarboxylic acid cycle; succinyl-CoA metabolic process; succinate metabolic process
Cellular component: succinate-CoA ligase complex (GDP-forming); mitochondrial inner membrane; mitochondrial matrix; plasma membrane
Function: coa-ligase activity; succinate-coa ligase activity; succinate-coa ligase (adp-forming) activity; transferase activity, transferring acyl groups; transferase activity, transferring acyl groups, acyl groups converted into alkyl on transfer; atp citrate synthase activity; ligase activity, forming carbon-sulfur bonds; ligase activity; transferase activity; catalytic activity; binding
Molecular function: ATP citrate synthase activity; GDP binding; succinate-CoA ligase (GDP-forming) activity; GTP binding; succinate-CoA ligase (ADP-forming) activity; cofactor binding
Process: metabolic process

References
PMID 15815621, PMID 15489334, PMID 19608861, PMID 9128182, PMID 17668387